MNXR120826: mycoketide mannosyltranferase

Reaction: GDP + a beta-D-mannosyl phosphomycoketide = GDP-alpha-D-mannose + a mycoketide phosphate
Not balanced or not checked.
Compounds:
- GDP (MNXM1103285; chebi:58189), C10H12N5O11P2, charge -3, SMILES NC1=NC2=C(N=CN2[C@@H]2O[C@H](COP(=O)([O-])OP(=O)([O-])[O-])[C@@H](O)[C@H]2O)C(=O)N1
- a beta-D-mannosyl phosphomycoketide (MNXM166775; metacycM:CPD-18607), C36H71O9P*, charge -1, SMILES [*]CCCCC[C@H](C)CCC[C@H](C)CCC[C@H](C)CCC[C@H](C)CCC[C@H](C)CCCOP(=O)([O-])O[C@H]1O[C@H](CO)[C@@H](O)[C@H](O)[C@@H]1O
- GDP-alpha-D-mannose (MNXM1104188; chebi:57527), C16H23N5O16P2, charge -2, SMILES NC1=NC2=C(N=CN2[C@@H]2O[C@H](COP(=O)([O-])OP(=O)([O-])O[C@H]3O[C@H](CO)[C@@H](O)[C@H](O)[C@@H]3O)[C@@H](O)[C@H]2O)C(=O)N1
- a mycoketide phosphate (MNXM164470; metacycM:Mycoketide-Phosphates), C30H60O4P*, charge -2, SMILES [*]CCCCC[C@H](C)CCC[C@H](C)CCC[C@H](C)CCC[C@H](C)CCC[C@H](C)CCCOP(=O)([O-])[O-]
EC numbers: 2.4.1.M6

The same reaction in each source database:
- MetaCyc RXN-17311 (mycoketide mannosyltranferase): a mycoketide phosphate + GDP-alpha-D-mannose => a beta-D-mannosyl phosphomycoketide + GDP
